Amir_6997 regulon
Saccharopolyspora erythraea NRRL 2338, RegPrecise 3

Regulator family: GntR/Others
Regulator locus tag: SACE_1548
Regulog: Amir_6997 - Frankineae/Propionibacterineae/Pseudonocardiaceae
Regulator type: Transcription factor
Size: 6 genes in 2 operons
Method: comparative genomics reconstruction; positions are relative to the first gene's start codon

Regulated operons:
- Amir_6997. Site: AATTGTTGAACAATC at -81 (score 5.5). Genes: Amir_6997 (SACE_1548): Transcriptional regulator, GntR family.
- COG1914-COG1540-alhA-alhB-COG4336. Site: GATTGTTCAACAATT at -94 (score 5.5). Genes: COG1914 (SACE_1549): Mn2+ and Fe2+ transporters of the NRAMP family; COG1540 (SACE_1550): Uncharacterized proteins, homologs of lactam utilization protein B; alhA (SACE_1551): Putative allophanate hydrolase 2, subunit 1 (EC 3.5.1.54); alhB (SACE_1552): Putative allophanate hydrolase 2, subunit 2 (EC 3.5.1.54); COG4336 (SACE_1553): hypothetical protein possibly connected to lactam utilization and allophanate hydrolase.
